tryptamine
Rattus norvegicus, Comparative Toxicogenomics Database, MeSH C030820

Tryptamine results in decreased cleavage of protein:
- Gast (PMID 10332097)

Effects on cell and tissue processes:
- [Benzo(a)pyrene affects indole metabolic process] which results in increased abundance of tryptamine, in Lung (PMID 36736873)
